Pllp, plasma membrane proteolipid (Mus musculus)

Lipid-related gene in the LIPID MAPS Proteome Database (LMP003363). Gene ID 67801. UniProt Q9DCU2.

Synonyms: 0610010I06Rik; AV001002; Plapi; Tm4sf11
Alternate names: plasmolipin; transmembrane 4 superfamily member 11
Map Location: 8 C5 8
Function: Appears to be involved in myelination. Could also participate in ion transport events as addition of plasmolipin to lipid bilayers induces the formation of ion channels, which are voltage-dependent and K(+)-selective (By similarity). {ECO:0000250}.
Similarity: Belongs to the MAL family. {ECO:0000305}.
Similarity: Contains 1 MARVEL domain. {ECO:0000255 PROSITE- ProRule:PRU00581}.
Subcellular Location: Membrane; Multi-pass membrane protein.
Subunit: Hexamer arranged as a trimer of two plasmolipin subunits. {ECO:0000250}.
GO process: ion transport (IEA); myelination (IEA); response to wounding (IEA)
GO component: compact myelin (IEA); extracellular vesicular exosome (IEA); integral component of membrane (IEA); membrane raft (IEA)
Domains: Marvel domain; Myelin and lymphocyte (MAL) protein